Teicoplanin
Homo sapiens, Comparative Toxicogenomics Database, MeSH D017334

Teicoplanin results in decreased activity of protein:
- CTSL (PMID 26953343)

Effects on cell and tissue processes:
- Teicoplanin results in decreased leukocyte chemotaxis, in Neutrophils (PMID 2970950)
- Teicoplanin results in decreased neutrophil activation, in Neutrophils (PMID 2970950)
- [Teicoplanin results in decreased activity of CTSL protein] which results in decreased viral entry into host cell, in HEK293 Cells (PMID 26953343)
- Teicoplanin results in decreased viral entry into host cell, in HEK293 Cells (PMID 26953343)
- Teicoplanin results in decreased viral genome replication, in HEK293 Cells (PMID 26953343)
- Teicoplanin results in decreased viral transcription, in HEK293 Cells (PMID 26953343)
